Organism: Homo sapiens

Ligands in cell-cell communication lists:
- FST (Follistatin): listed by OmniPath ligrecextra; inhibition

Receptor: INHA+INHBB